17B Oestradiol prevents cardiovascular dysfunction in post-menopausal metabolic syndrome by affecting SIRT1/AMPK/H3 acetylation
17-β Oestradiol prevents cardiovascular dysfunction in post-menopausal metabolic syndrome by affecting SIRT1/AMPK/H3 acetylation. Dhaval Sharad Bendale, et al. Br J Pharmacol. 2013 Oct;170(4):779-795. PMC3799593, F9

Schematic diagram of proposed pathway involved in mediating the protective role of oestrogen in treating PMS: PMS is associated with increased Ang II-induced contraction, increased ROS generation and decreased NO bioavailability, which is responsible for the compromised endothelial function. Apart from that, SIRT1 and P-AMPK are deficient in PMS. 17-β Oestradiol therapy in PMS condition is effective at generating NO via activation of the SIRT-1/AMPK pathway, thus mediating vasorelaxation, alleviating endothelial dysfunction and cardiomyopathy. Activation of SIRT-1/AMPK pathway thus serves as an excellent and effective approach to treat PMS and associated complications.

Candidate Homo sapiens genes, from OCR of the figure and alias matching: PRKAG1, PRKAB2, PRB1, PRKAA2, PRKAA1, PRKAG3, PRKAG2, PRKAB1
